methanol:N,N-dimethyl-4-nitrosoaniline oxidoreductase
KEGG reaction R09553

## Equation
Methanol + N,N-Dimethyl-4-nitrosoaniline <=> Formaldehyde + 4-(Hydroxylamino)-N,N-dimethylaniline

## Compounds
  Formaldehyde (C00067, CH2O)
  Methanol (C00132, CH4O)
  N,N-Dimethyl-4-nitrosoaniline (C19680, C8H10N2O)
  4-(Hydroxylamino)-N,N-dimethylaniline (C19681, C8H12N2O)

## Substrate-product pairs
  Formaldehyde / Methanol (RC00034)

## Enzymes
  methanol dehydrogenase (nicotinoprotein) (EC 1.1.99.37)

## Cross-references
  RHEA: 27545
